MNXR122567: RXN-8955.c

Reaction: GDP-4-dehydro-3,6-dideoxy-alpha-D-mannose + NAD(P)H = NAD(P) + GDP-beta-L-colitose
Not balanced or not checked.
Compounds:
- GDP-4-dehydro-3,6-dideoxy-alpha-D-mannose (MNXM11650; chebi:73931), C16H21N5O14P2, charge -2, SMILES C[C@H]1O[C@H](OP(=O)([O-])OP(=O)([O-])OC[C@H]2O[C@@H](N3C=NC4=C3N=C(N)NC4=O)[C@H](O)[C@@H]2O)[C@@H](O)CC1=O
- NAD(P)H (MNXM162231; metacycM:NADH-P-OR-NOP), C21H26N7O14P2*, charge -2, SMILES [*]O[C@@H]1[C@H](O)[C@@H](COP(=O)([O-])OP(=O)([O-])OC[C@H]2O[C@@H](N3C=CCC(C(N)=O)=C3)[C@H](O)[C@@H]2O)O[C@H]1N1C=NC2=C1N=CN=C2N
- NAD(P) (MNXM137; metacycM:NAD-P-OR-NOP), C21H25N7O14P2*, charge -1, SMILES [*]O[C@@H]1[C@H](O)[C@@H](COP(=O)([O-])OP(=O)([O-])OC[C@H]2O[C@@H]([N+]3=CC=CC(C(N)=O)=C3)[C@H](O)[C@@H]2O)O[C@H]1N1C=NC2=C(N)N=CN=C21
- GDP-beta-L-colitose (MNXM18026; chebi:73932), C16H23N5O14P2, charge -2, SMILES C[C@@H]1O[C@H](OP(=O)([O-])OP(=O)([O-])OC[C@H]2O[C@@H](N3C=NC4=C3N=C(N)NC4=O)[C@H](O)[C@@H]2O)[C@@H](O)C[C@@H]1O
EC numbers: 1.1.1.356 (GDP-L-colitose synthase)

The same reaction in each source database:
- MetaCyc RXN-8955: GDP-beta-colitose + NAD(P)+ <= GDP-4-dehydro-3,6-dideoxy-alpha-D-mannose + NAD(P)H + H+
- ModelSEED rxn25265 (RXN-8955.c): H+ + GDP-4-dehydro-3,6-dideoxymannose + NADH-P-OR-NOP = GDP-L-colitose + NAD-P-OR-NOP
